sgcb (ZFIN:ZDB-GENE-030131-6695)
GO-CAM causal activity model. Organism: Danio rerio.

Other statements:
- sgcb (located in sarcolemma) [direct assay: PMID 12659844]
- sgcb (part of dystrophin-associated glycoprotein complex) [author statement without traceable support: PMID 15013756]